Transport systems of one family in the Transporter Classification Database (Holins).

Substrates: protein polypeptide chain
Protein: YEW02232.1

Substrates: protein polypeptide chain
Protein: UZZ64506.1

Substrates: protein polypeptide chain
Protein: WP_332823129.1

Substrates: protein polypeptide chain
Protein: MBA3773839.1

This is Family 1.E.74 (TC 1.E.74).